Curated chemical-gene interactions, Comparative Toxicogenomics Database
Organism: Mus musculus

Interactions in context:
- the compound inhibits the reaction [Sildenafil Citrate results in increased phosphorylation of CREB1 protein] (PMID 27220266)

Effects on cell and tissue processes:
- the compound inhibits the reaction [Oxytocin inhibits the reaction [Vincristine affects myelination]], in Sciatic Nerve, Myelin Sheath (PMID 33429010)

Compound: atosiban (MeSH C047046)
